Text mining of the figure suggests these Homo sapiens genes: ARC, ADIPOR1, POMC, NPY
Text mining of the figure suggests these Mus musculus genes: Arc, Adipor1, Pomc, Npy, smc

Caption: The inhibitory effect of adiponectin on food intake. In the arcuate nucleus of the hypothalamus, adiponectin may bind to AdipoR1 in the arcuate nucleus of the hypothalamus to stimulate the depolarization excitation of POMC neurons and inhibit the excitation of NPY/AgRP neurons, thus inhibiting food intake. The activation effect of AdipoQ on POMC neurons was closely related to low glucose concentration, PI3K and Leptin, but not to AMPK pathway. In addition, AdipoQ’s inhibitory effect on NPY neurons was independent of glucose concentration. Existing studies have in the peripheral confirmed that adiponectin can activate AMPK signaling pathway to promote NO release through binding with AdipoR1 in the basal part of the stomach, thus inhibiting food intake.
Paper: The Controversial Role of Adiponectin in Appetite Regulation of Animals. Ni Tang, et al. Nutrients. 2021 Oct;13(10):3387. PMC8539471, F3
Pathway figure: Controversial Role of Adiponectin in Appetite Regulation of Animals
